USP22 (ubiquitin specific peptidase 22)
Signalling relations curated in SPIKE. Organism: Homo sapiens.

- Member of: STAGA (complex)
- Downstream: USP22 activates (+) H2A by deubiqitination, acting on H2AZ1 [Zhang 2008, PMID 18469533]
- Downstream: USP22 activates (+) H2B by deubiqitination, acting on H2BC11 [Zhang 2008, PMID 18206973]
- Interacts with: PSME1 (IP) [PMID 16169070]; HEXA (IP) [PMID 16169070]; SCFD1 (IP) [PMID 16169070]; MRPL10 (IP) [PMID 16169070]